ATP1B4 (Homo sapiens): relations recorded in Recon X
Pathway Commons derived these pairs by rule from the database's reactions. Any PMIDs belong to those reactions, and may not test the pair.

ATP1B4 catalyses a step that follows the step catalysed by CLTRN [PMID 8833915, 9159180, 10456317, 15632147, 18195088, 18400692 and 2 more]; RRM1 [PMID 1324004, 2206910, 8833915, 9159180, 10456317, 12719981 and 5 more]; RRM2 [PMID 1324004, 2206910, 8833915, 9159180, 10456317, 12719981 and 5 more]; RRM2B [PMID 1324004, 2206910, 8833915, 9159180, 10456317, 12719981 and 5 more]; SLC10A2 [PMID 6469982, 7592981, 8132774, 8833915, 9109432, 9159180 and 3 more]; SLC12A1 [PMID 7629105, 8640224, 8833915, 9159180, 10456317, 10617769 and 2 more]; SLC12A3 [PMID 8528245, 8670281, 8812482, 8833915, 9159180, 10456317 and 1 more]; SLC12A4 [PMID 8663127, 8833915, 9159180, 10187864, 10347194, 10456317 and 4 more]; SLC12A5 [PMID 8663127, 8833915, 9159180, 10187864, 10347194, 10456317 and 4 more]; SLC12A6 [PMID 8663127, 8833915, 9159180, 10187864, 10347194, 10456317 and 4 more]; SLC12A7 [PMID 8663127, 8833915, 9159180, 10187864, 10347194, 10456317 and 4 more]; SLC13A1 [PMID 8833915, 9159180, 10456317, 10811962, 11161786]; SLC13A2 [PMID 8833915, 8946005, 8967342, 9159180, 10456317, 12177002 and 1 more]; SLC13A3 [PMID 8833915, 9159180, 10099705, 10456317, 10794676]; SLC13A4 [PMID 8833915, 9159180, 10456317, 10535998, 15607730]; SLC13A5 [PMID 8833915, 8946005, 8967342, 9159180, 10456317, 12177002 and 1 more]; SLC17A1 [PMID 8815811, 8833915, 9159180, 10456317, 12750889, 12759754 and 1 more]; SLC17A2 [PMID 8815811, 8833915, 9159180, 10456317, 12750889, 12759754 and 1 more]; SLC17A3 [PMID 8815811, 8833915, 9159180, 10456317, 12750889, 12759754 and 1 more]; SLC17A4 [PMID 8815811, 8833915, 9159180, 10456317, 12750889, 12759754 and 1 more]; SLC1A1 [PMID 8833915, 9159180, 10456317, 14530974]; SLC1A2 [PMID 8833915, 9159180, 10456317, 14530974]; SLC1A4 [PMID 8833915, 9159180, 10456317, 11824937, 14502423, 14530974]; SLC1A5 [PMID 8833915, 9159180, 10456317, 14530974]; SLC1A6 [PMID 8833915, 9159180, 10456317, 14530974].
ATP1B4 catalyses a step that follows the step catalysed by SLC1A7 [PMID 8833915, 9159180, 10456317, 14530974]; SLC20A1 [PMID 8815811, 8833915, 9159180, 10456317, 12750889, 12759754 and 1 more]; SLC22A5 [PMID 8833915, 9159180, 10456317, 10747860, 10891391, 10930503 and 4 more]; SLC23A1 [PMID 8833915, 9159180, 10456317, 10471399, 10556483, 10556521 and 5 more]; SLC24A2 [PMID 8833915, 9159180, 9478004, 10456317, 10484410, 10662833 and 3 more]; SLC24A3 [PMID 8833915, 9159180, 9478004, 10456317, 10484410, 10662833 and 3 more]; SLC25A20 [PMID 8833915, 9159180, 10456317, 10823827]; SLC27A2 [PMID 8833915, 9159180, 10456317, 10479480, 12856180, 15522816]; SLC27A3 [PMID 8833915, 9159180, 9878842, 10456317, 12856180, 15522816]; SLC27A4 [PMID 8833915, 9159180, 9878842, 10456317, 12856180, 15522816]; SLC27A5 [PMID 8833915, 9159180, 10456317, 10479480, 12856180, 15522816]; SLC28A2 [PMID 8833915, 9159180, 10456317, 12856181]; SLC28A3 [PMID 8833915, 9159180, 10456317, 12856181]; SLC34A2 [PMID 8815811, 8833915, 9159180, 10456317, 12750889, 12759754 and 1 more]; SLC34A3 [PMID 8815811, 8833915, 9159180, 10456317, 12750889, 12759754 and 1 more]; SLC38A1 [PMID 1348489, 1376926, 7534987, 8833915, 8954799, 9159180 and 12 more]; SLC38A2 [PMID 1348489, 7534987, 8833915, 8954799, 9159180, 10456317 and 10 more]; SLC38A3 [PMID 8833915, 9159180, 10456317, 10823827, 12845534, 18195088]; SLC38A4 [PMID 1348489, 1376926, 7534987, 8833915, 8954799, 9159180 and 12 more]; SLC38A5 [PMID 8833915, 9159180, 10456317, 10823827, 12845534, 18195088]; SLC3A1 [PMID 8833915, 9159180, 10456317, 14770310]; SLC3A2 [PMID 1348489, 1376926, 7534987, 8833915, 8954799, 9159180 and 12 more]; SLC4A10 [PMID 8833915, 9159180, 10456317, 14722772]; SLC4A7 [PMID 8833915, 9159180, 10456317, 10993873, 11875267, 14722772]; SLC4A8 [PMID 8833915, 9159180, 10456317, 14722772].
ATP1B4 catalyses a step that follows the step catalysed by SLC5A1 [PMID 1372904, 2490366, 7537337, 7789985, 8063771, 8559252 and 13 more]; SLC5A10 [PMID 1372904, 1415574, 7537337, 7789985, 8282810, 8833915 and 6 more]; SLC5A11 [PMID 1372904, 7537337, 7789985, 8833915, 9159180, 10456317 and 4 more]; SLC5A12 [PMID 1372904, 1415574, 7537337, 7789985, 8282810, 8833915 and 6 more]; SLC5A2 [PMID 1372904, 1415574, 7537337, 7789985, 8282810, 8833915 and 6 more]; SLC5A3 [PMID 1372904, 1415574, 2490366, 7537337, 7789985, 8063771 and 17 more]; SLC5A5 [PMID 1372904, 2490366, 7537337, 7789985, 8063771, 8559252 and 11 more]; SLC5A7 [PMID 8833915, 9159180, 10456317, 11027560, 11068039, 12675135]; SLC5A9 [PMID 1372904, 1415574, 7537337, 7789985, 8282810, 8833915 and 7 more]; SLC6A1 [PMID 8833915, 9159180, 10456317, 12719981]; SLC6A11 [PMID 8833915, 9159180, 10456317, 12719981]; SLC6A12 [PMID 8833915, 9159180, 10456317, 12719981]; SLC6A13 [PMID 8833915, 9159180, 10456317, 12719981]; SLC6A14 [PMID 1348489, 1376926, 7534987, 8833915, 8954799, 9159180 and 15 more]; SLC6A2 [PMID 8833915, 9159180, 10456317, 12719981]; SLC6A20 [PMID 8833915, 9159180, 10456317, 15632147, 18195088, 18400692 and 2 more]; SLC6A3 [PMID 8833915, 9159180, 10456317, 12719981]; SLC6A4 [PMID 8833915, 9159180, 10456317, 12719981]; SLC6A5 [PMID 8833915, 9159180, 10456317, 12719981]; SLC6A6 [PMID 1324004, 2206910, 8010975, 8833915, 9159180, 10456317 and 5 more]; SLC6A7 [PMID 8833915, 9159180, 10456317, 12719981]; SLC6A8 [PMID 8833915, 9159180, 10456317, 12719981]; SLC7A1 [PMID 1348489, 1376926, 7534987, 8833915, 8954799, 9159180 and 12 more]; SLC7A2 [PMID 1348489, 1376926, 7534987, 8833915, 8954799, 9159180 and 12 more]; SLC7A3 [PMID 1348489, 1376926, 7534987, 8833915, 8954799, 9159180 and 12 more].
ATP1B4 catalyses a step that follows the step catalysed by SLC7A5 [PMID 8833915, 9159180, 10456317, 14770309, 14770310]; SLC7A6 [PMID 8833915, 9159180, 10456317, 11546643, 14770309, 14770310 and 1 more]; SLC7A7 [PMID 8833915, 9159180, 10456317, 11546643, 14770310, 18195088]; SLC7A9 [PMID 8833915, 9159180, 10456317, 12811560]; SLC8A2 [PMID 2484986, 8833915, 9159180, 10456317, 12406570]; SLC9A1 [PMID 2536298, 2581505, 7631746, 7759094, 8199403, 8595899 and 6 more]; SLC9A2 [PMID 2536298, 2581505, 7631746, 7759094, 8199403, 8595899 and 6 more]; SLC9A3 [PMID 2536298, 2581505, 7631746, 7759094, 8199403, 8595899 and 6 more]; SLC9A4 [PMID 2536298, 2581505, 7631746, 7759094, 8199403, 8595899 and 6 more]; SLC9A7 [PMID 8833915, 9159180, 10456317, 11279194, 15522866]; SLC9A8 [PMID 8833915, 9159180, 10456317, 11279194, 15522866].
ATP1B4 catalyses a step that precedes the step catalysed by CLTRN [PMID 8833915, 9159180, 10456317, 15632147, 18195088, 18400692 and 2 more]; RRM1 [PMID 1324004, 2206910, 8833915, 9159180, 10456317, 12719981 and 5 more]; RRM2 [PMID 1324004, 2206910, 8833915, 9159180, 10456317, 12719981 and 5 more]; RRM2B [PMID 1324004, 2206910, 8833915, 9159180, 10456317, 12719981 and 5 more]; SLC10A2 [PMID 6469982, 7592981, 8132774, 8833915, 9109432, 9159180 and 3 more]; SLC12A1 [PMID 7629105, 8640224, 8833915, 9159180, 10456317, 10617769 and 2 more]; SLC12A3 [PMID 8528245, 8670281, 8812482, 8833915, 9159180, 10456317 and 1 more]; SLC12A4 [PMID 8663127, 8833915, 9159180, 10187864, 10347194, 10456317 and 4 more]; SLC12A5 [PMID 8663127, 8833915, 9159180, 10187864, 10347194, 10456317 and 4 more]; SLC12A6 [PMID 8663127, 8833915, 9159180, 10187864, 10347194, 10456317 and 4 more]; SLC12A7 [PMID 8663127, 8833915, 9159180, 10187864, 10347194, 10456317 and 4 more]; SLC13A1 [PMID 8833915, 9159180, 10456317, 10811962, 11161786]; SLC13A2 [PMID 8833915, 8946005, 8967342, 9159180, 10456317, 12177002 and 1 more]; SLC13A3 [PMID 8833915, 9159180, 10099705, 10456317, 10794676]; SLC13A4 [PMID 8833915, 9159180, 10456317, 10535998, 15607730]; SLC13A5 [PMID 8833915, 8946005, 8967342, 9159180, 10456317, 12177002 and 1 more]; SLC17A1 [PMID 8815811, 8833915, 9159180, 10456317, 12750889, 12759754 and 1 more]; SLC17A2 [PMID 8815811, 8833915, 9159180, 10456317, 12750889, 12759754 and 1 more]; SLC17A3 [PMID 8815811, 8833915, 9159180, 10456317, 12750889, 12759754 and 1 more]; SLC17A4 [PMID 8815811, 8833915, 9159180, 10456317, 12750889, 12759754 and 1 more]; SLC1A1 [PMID 8833915, 9159180, 10456317, 14530974]; SLC1A2 [PMID 8833915, 9159180, 10456317, 14530974]; SLC1A4 [PMID 8833915, 9159180, 10456317, 11824937, 14502423, 14530974]; SLC1A5 [PMID 8833915, 9159180, 10456317, 14530974]; SLC1A6 [PMID 8833915, 9159180, 10456317, 14530974].
ATP1B4 catalyses a step that precedes the step catalysed by SLC1A7 [PMID 8833915, 9159180, 10456317, 14530974]; SLC20A1 [PMID 8815811, 8833915, 9159180, 10456317, 12750889, 12759754 and 1 more]; SLC22A5 [PMID 8833915, 9159180, 10456317, 10747860, 10891391, 10930503 and 4 more]; SLC23A1 [PMID 8833915, 9159180, 10456317, 10471399, 10556483, 10556521 and 5 more]; SLC24A2 [PMID 8833915, 9159180, 9478004, 10456317, 10484410, 10662833 and 3 more]; SLC24A3 [PMID 8833915, 9159180, 9478004, 10456317, 10484410, 10662833 and 3 more]; SLC25A20 [PMID 8833915, 9159180, 10456317, 10823827]; SLC27A2 [PMID 8833915, 9159180, 10456317, 10479480, 12856180, 15522816]; SLC27A3 [PMID 8833915, 9159180, 9878842, 10456317, 12856180, 15522816]; SLC27A4 [PMID 8833915, 9159180, 9878842, 10456317, 12856180, 15522816]; SLC27A5 [PMID 8833915, 9159180, 10456317, 10479480, 12856180, 15522816]; SLC28A2 [PMID 8833915, 9159180, 10456317, 12856181]; SLC28A3 [PMID 8833915, 9159180, 10456317, 12856181]; SLC34A2 [PMID 8815811, 8833915, 9159180, 10456317, 12750889, 12759754 and 1 more]; SLC34A3 [PMID 8815811, 8833915, 9159180, 10456317, 12750889, 12759754 and 1 more]; SLC38A1 [PMID 1348489, 1376926, 7534987, 8833915, 8954799, 9159180 and 12 more]; SLC38A2 [PMID 1348489, 7534987, 8833915, 8954799, 9159180, 10456317 and 10 more]; SLC38A3 [PMID 8833915, 9159180, 10456317, 10823827, 12845534, 18195088]; SLC38A4 [PMID 1348489, 1376926, 7534987, 8833915, 8954799, 9159180 and 12 more]; SLC38A5 [PMID 8833915, 9159180, 10456317, 10823827, 12845534, 18195088]; SLC3A1 [PMID 8833915, 9159180, 10456317, 14770310]; SLC3A2 [PMID 1348489, 1376926, 7534987, 8833915, 8954799, 9159180 and 12 more]; SLC4A10 [PMID 8833915, 9159180, 10456317, 14722772]; SLC4A7 [PMID 8833915, 9159180, 10456317, 10993873, 11875267, 14722772]; SLC4A8 [PMID 8833915, 9159180, 10456317, 14722772].
ATP1B4 catalyses a step that precedes the step catalysed by SLC5A1 [PMID 1372904, 2490366, 7537337, 7789985, 8063771, 8559252 and 13 more]; SLC5A10 [PMID 1372904, 1415574, 7537337, 7789985, 8282810, 8833915 and 6 more]; SLC5A11 [PMID 1372904, 7537337, 7789985, 8833915, 9159180, 10456317 and 4 more]; SLC5A12 [PMID 1372904, 1415574, 7537337, 7789985, 8282810, 8833915 and 6 more]; SLC5A2 [PMID 1372904, 1415574, 7537337, 7789985, 8282810, 8833915 and 6 more]; SLC5A3 [PMID 1372904, 1415574, 2490366, 7537337, 7789985, 8063771 and 17 more]; SLC5A5 [PMID 1372904, 2490366, 7537337, 7789985, 8063771, 8559252 and 11 more]; SLC5A7 [PMID 8833915, 9159180, 10456317, 11027560, 11068039, 12675135]; SLC5A9 [PMID 1372904, 1415574, 7537337, 7789985, 8282810, 8833915 and 7 more]; SLC6A1 [PMID 8833915, 9159180, 10456317, 12719981]; SLC6A11 [PMID 8833915, 9159180, 10456317, 12719981]; SLC6A12 [PMID 8833915, 9159180, 10456317, 12719981]; SLC6A13 [PMID 8833915, 9159180, 10456317, 12719981]; SLC6A14 [PMID 1348489, 1376926, 7534987, 8833915, 8954799, 9159180 and 15 more]; SLC6A2 [PMID 8833915, 9159180, 10456317, 12719981]; SLC6A20 [PMID 8833915, 9159180, 10456317, 15632147, 18195088, 18400692 and 2 more]; SLC6A3 [PMID 8833915, 9159180, 10456317, 12719981]; SLC6A4 [PMID 8833915, 9159180, 10456317, 12719981]; SLC6A5 [PMID 8833915, 9159180, 10456317, 12719981]; SLC6A6 [PMID 1324004, 2206910, 8833915, 9159180, 10456317, 12719981 and 4 more]; SLC6A7 [PMID 8833915, 9159180, 10456317, 12719981]; SLC6A8 [PMID 8833915, 9159180, 10456317, 12719981]; SLC7A1 [PMID 1348489, 1376926, 7534987, 8833915, 8954799, 9159180 and 12 more]; SLC7A2 [PMID 1348489, 1376926, 7534987, 8833915, 8954799, 9159180 and 12 more]; SLC7A3 [PMID 1348489, 1376926, 7534987, 8833915, 8954799, 9159180 and 12 more].
ATP1B4 catalyses a step that precedes the step catalysed by SLC7A5 [PMID 8833915, 9159180, 10456317, 14770309, 14770310]; SLC7A6 [PMID 8833915, 9159180, 10456317, 11546643, 14770309, 14770310 and 1 more]; SLC7A7 [PMID 8833915, 9159180, 10456317, 11546643, 14770310, 18195088]; SLC7A9 [PMID 8833915, 9159180, 10456317, 12811560]; SLC8A2 [PMID 2484986, 8833915, 9159180, 10456317, 12406570]; SLC9A1 [PMID 2536298, 2581505, 7631746, 7759094, 8199403, 8595899 and 6 more]; SLC9A2 [PMID 2536298, 2581505, 7631746, 7759094, 8199403, 8595899 and 6 more]; SLC9A3 [PMID 2536298, 2581505, 7631746, 7759094, 8199403, 8595899 and 6 more]; SLC9A4 [PMID 2536298, 2581505, 7631746, 7759094, 8199403, 8595899 and 6 more]; SLC9A7 [PMID 8833915, 9159180, 10456317, 11279194, 15522866]; SLC9A8 [PMID 8833915, 9159180, 10456317, 11279194, 15522866].
ATP1B4 controls transport of the chemical Sodium [PMID 8833915, 9159180, 10456317]; potassium(1+) [PMID 8833915, 9159180, 10456317].
ATP1B4 is in a complex with ATP1A1; ATP1A2; ATP1A4.